sphinganine 1-phosphate(in) = sphinganine 1-phosphate(out)
Rhea reaction RHEA:38671

Left side:
- sphinganine 1-phosphate [sphinganine 1-phosphate(1−)] (inside): CHEBI:57939; formula C18H39NO5P, charge -1; SMILES CCCCCCCCCCCCCCC[C@@H](O)[C@@H]([NH3+])COP(=O)([O-])[O-]
Right side:
- sphinganine 1-phosphate [sphinganine 1-phosphate(1−)] (outside): CHEBI:57939; formula C18H39NO5P, charge -1; SMILES CCCCCCCCCCCCCCC[C@@H](O)[C@@H]([NH3+])COP(=O)([O-])[O-]
Reaction SMILES (left to right): CCCCCCCCCCCCCCC[C@@H](O)[C@@H]([NH3+])COP(=O)([O-])[O-]>>CCCCCCCCCCCCCCC[C@@H](O)[C@@H]([NH3+])COP(=O)([O-])[O-]
Status: approved, transport across a membrane, chemically balanced.
Specific form of: a sphingoid 1-phosphate(in) = a sphingoid 1-phosphate(out) (RHEA:87707)

Enzymes curated in Swiss-Prot (7 proteins, 4 organisms):
- Danio rerio (Zebrafish) (Brachydanio rerio): spns2, Sphingosine-1-phosphate transporter SPNS2 (A2SWM2; experimental; PMID:19074308)
- Homo sapiens (Human): MFSD2B, Sphingosine-1-phosphate transporter MFSD2B (A6NFX1; by similarity); SPNS2, Sphingosine-1-phosphate transporter SPNS2 (Q8IVW8; experimental; PMID:23180825)
- Mus musculus (Mouse): Mfsd2b, Sphingosine-1-phosphate transporter MFSD2B (Q3T9M1; experimental; PMID:33863882); Spns2, Sphingosine-1-phosphate transporter SPNS2 (Q91VM4; experimental; PMID:23180825)
- Xenopus tropicalis (Western clawed frog) (Silurana tropicalis): mfsd2b, Sphingosine-1-phosphate transporter MFSD2B (A4IH46; by similarity); spns2, Sphingosine-1-phosphate transporter SPNS2 (B0JZE1; by similarity)

Literature: PMID:23180825, PMID:33863882
